Pathway figure: Central carbon metabolism and catabolite control protein CcpA
Paper: Streptococcus pyogenes Transcriptome Changes in the Inflammatory Environment of Necrotizing Fasciitis. Yujiro Hirose, et al. Appl Environ Microbiol. 2019 Nov 1;85(21):e01428-19. PMC6803311, F5
Candidate Homo sapiens genes, from OCR of the figure and alias matching: NR5A1, ENO1, ENO4, FBXO3, ENO2, ENO3, PAEP, PRKG1, PHKA2, HPR, CNTN2, ANLN

Caption: Central carbon metabolism and catabolite control protein CcpA. The pathway shown was constructed for S. pyogenes MGAS5005 based on the BioCyc database. Metabolite names are written in black and gene names in red. Log2 fold changes of the 24-h (left), 48-h (center), and 96-h (right) groups with respect to the THY group are indicated in the color scale boxes. Color scale indicates enrichment (red) and depletion (blue) during infection. An asterisk indicates significant difference: *, P < 0.1. In operons or regulons, asterisks indicate that a significant difference was confirmed for all included genes. Log2 fold change values of operons or regulons shown are mean log2 fold changes in transcript levels of all genes. The phosphocarrier protein HPr (ptsH) is phosphorylated at Ser46 by the kinase HPrK (ptsK) through the cytoplasmic enzyme EI (ptsI), which allows HPr-Ser46-P to dimerize with the carbon catabolite protein CcpA and elicit carbon catabolite repression by binding to catabolite response elements in promoter sequences ().
